Organism: Homo sapiens
Source: iPTMnet

Substrates (acetylation sites) (8):
- CDK9 (cyclin dependent kinase 9): K44 (PRO); PMID 17452463
- CDT1 (chromatin licensing and DNA replication factor 1): K24 (PRO); K49 (PRO); PMID 19276081
- GATA3 (GATA binding protein 3): K305 (PRO); PMID 10970860
- NCOA3 (nuclear receptor coactivator 3): K619 (PRO); K620 (PRO); PMID 10490106
- RELA (RELA proto-oncogene, NF-kB subunit): K122 (PRO); K123 (PRO); K310 (PRO); K314 (PRO); K315 (PRO); PMID 12419806, 20064247
- SP1 (Sp1 transcription factor): K703 (PRO); PMID 16478997
- STAT3 (signal transducer and activator of transcription 3): K685 (PRO); PMID 15653507, 19506034
- TP53 (tumor protein p53): K382 (PRO); PMID 20228809

Enzyme: PR:Q09472
